4,5-diketo-6-deoxyfructose 1-phosphate (cpd15852) in ModelSEED biochemistry

formula C6H7O8P, charge -2, mass 238.0

BiGG dkdofp

Formed in:
- 4-ketofructose 1,6-bisphosphate <=> Phosphate + 4,5-diketo-6-deoxyfructose 1-phosphate (rxn10422)
Consumed in:
- NADH + H+ + 4,5-diketo-6-deoxyfructose 1-phosphate <=> NAD + 6-deoxy-5-ketofructose 1-phosphate (rxn10494)